Reaction: (1R,2R,4S)-menth-8-ene-1,2-diol:NAD+ 2-oxidoreductase
KEGG reaction R09388

Equation
(1R,2R,4S)-Limonene-1,2-diol + NAD+ <=> (1R,4S)-1-Hydroxy-2-oxolimonene + NADH + H+

Compounds
- NAD+ (C00003, C21H28N7O14P2)
- NADH (C00004, C21H29N7O14P2)
- H+ (C00080, H)
- (1R,2R,4S)-Limonene-1,2-diol (C19082, C10H18O2)
- (1R,4S)-1-Hydroxy-2-oxolimonene (C19083, C10H16O2)

Substrate-product pairs
- NAD+ / NADH (RC00001)
- (1R,2R,4S)-Limonene-1,2-diol / (1R,4S)-1-Hydroxy-2-oxolimonene (RC00127)

Pathways
- Limonene degradation (map00903)
- Microbial metabolism in diverse environments (map01120)

Enzymes
- limonene-1,2-diol dehydrogenase (EC 1.1.1.297)

Cross-references
- RHEA: 32382
